Schematic summary of the relationship between AvB3 and A5B1 integrin recycling, ROCK signaling, and migrational persistence in fibroblasts
αvβ3 and α5β1 integrin recycling pathways dictate downstream Rho kinase signaling to regulate persistent cell migration. Dominic P. White, et al. J Cell Biol. 2007 May 7;177(3):515-525. PMC2064808, F9

Schematic summary of the relationship between αvβ3 and α5β1 integrin recycling, ROCK signaling, and migrational persistence in fibroblasts. (A) αvβ3 integrin is internalized and recycles rapidly via the short-loop pathway under the control of Rab4 and PKD1 to engage ECM ligand (VN/FN). This process exerts a tonic inhibition on the return of internalized α5β1 integrin from the Rab11 compartment to the plasma membrane. Under these circumstances, α5β1 has little or no ability to promote cofilin phosphorylation via the ROCK pathway, and cells migrate persistently. (B) After disruption of the short-loop pathway (by RNAi of PKD1, expression PKD1916A, dominant-negative Rab4, or β3 mutants that cannot bind PKD1), reduction of αvβ3 levels by shRNA or pharmacological blockade of its interaction with ECM ligand (c-RGDfNmeV), the rate at which α5β1 recycles from the Rab11 compartment is increased (bold arrow). Under these circumstances, α5β1 promotes ROCK-dependent cofilin phosphorylation and migrational persistence is suppressed. (C) When short-loop recycling or αvβ3 engagement is suppressed, addition of an α5β1 function-blocking antibody (mAb16) or a ROCK inhibitor (Y27632) reduces phosphocofilin levels, and the cells migrate persistently.
